Regulator: PEX14 (peroxisomal biogenesis factor 14)
Species: Homo sapiens
Database: CollecTRI2
Regulator class: transcription cofactor
Content: signed links from curated resources and from text mining of abstracts (ExTRI2); counts in brackets are statements of an increase or a decrease

Repressed targets (5):
- PEX13 (peroxisomal biogenesis factor 13): ExTRI2; PMID 38088545
- TNF (tumor necrosis factor): ExTRI2; PMID 28179495
- FAR1 (fatty acyl-CoA reductase 1): ExTRI2 (0 up, 2 down); PMID 31135054, 37657642
- CAT (catalase): ExTRI2; PMID 32831175
- PTGS2 (prostaglandin-endoperoxide synthase 2): ExTRI2; PMID 28179495

Targets with no sign in the literature, given a negative sign by the database's default rules (1):
- PEX5 (peroxisomal biogenesis factor 5): ExTRI2; PMID 11438541
